MetaCyc pathway: arginomycin biosynthesis

9 reactions in ModelSEED biochemistry, ordered through shared intermediates.

1. rxn00362 | Cytidine-5'-monophosphate phosphoribohydrolase | H2O + CMP <=> ribose-5-phosphate + Cytosine | EC 3.2.2.10
2. rxn41538 | unnamed reaction | UDPglucuronate + Cytosine <=> UDP + H+ + cytosyl-beta-D-glucuronate | dG'0 0.7 +/- 0.7 kcal/mol (eQuilibrator)
3. rxn48417 | unnamed reaction | Acceptor + cytosyl-beta-D-glucuronate <=> Donor-H2 + cytosyl-4'-dehydro-beta-D-glucuronate
4. rxn47588 | unnamed reaction | H+ + Aminated-Amine-Donors + cytosyl-4'-dehydro-beta-D-glucuronate <=> Deaminated-Amine-Donors + cytosyl-4'-amino-beta-D-glucuronate
5. rxn40926 | unnamed reaction | ATP + 3-methylarginine + cytosinine <=> ADP + Phosphate + H+ + demethylarginomycin | dG'0 -5.1 +/- 0.5 kcal/mol (eQuilibrator)
6. rxn46413 | unnamed reaction | ATP + L-Leucine + demethylarginomycin <=> ADP + Phosphate + H+ + L-leucyl-demethylarginomycin
7. rxn43671 | unnamed reaction | S-Adenosyl-L-methionine + L-leucyl-demethylarginomycin => S-Adenosyl-homocysteine + H+ + L-leucyl-arginomycin
8. rxn42668 | unnamed reaction | H2O + L-leucyl-arginomycin <=> L-Leucine + arginomycin | EC 3.4.13.-
9. rxn45522 | unnamed reaction | cytosinine => cytosyl-4'-amino-beta-D-glucuronate

Classes: Antibiotic Biosynthesis; Secondary Metabolite Biosynthesis